Glycan: (Gal)2 (GlcA)2 (GlcNAc)2 (Xyl)1 (Ser)1
KEGG glycan G00164

[Properties]
- Mass: 1215 (Ser)
- Composition: (Gal)2 (GlcA)2 (GlcNAc)2 (Xyl)1 (Ser)1

[Reactions]
- UDP-N-acetyl-D-glucosamine + G00163 <=> UDP + G00164 (R05936, EC 2.4.1.224)
- G00164 + UDP-D-glucuronate <=> G00165 + UDP (R10138, EC 2.4.1.225)

[Pathways]
- Glycosaminoglycan biosynthesis - heparan sulfate / heparin (map00534)
- Metabolic pathways (map01100)

[Modules]
- Glycosaminoglycan biosynthesis, heparan sulfate backbone (M00059)

[Cross-references]
- GlyTouCan: G18844FT
- JCGGDB: JCGG-STR007932
